Pathway figure: Schematic mechanism
Paper: C20orf27 Promotes Cell Growth and Proliferation of Colorectal Cancer via the TGFβR-TAK1-NFĸB Pathway. Jing Gao, et al. Cancers (Basel). 2020 Feb;12(2):336. PMC7072304, F7
Possible Homo sapiens genes, matched automatically to the figure's text: TGFB1, TGFB2, TGFB3, TGFBR1, PPP1R15A, PPP1CC, PPIC, MAP3K7CL, CHUK, IKBKG, IKBKB, NFKB1, NFKB2, REL, RELA, RELB

Caption: Schematic mechanism. (A) Binding of PP1c and GADD34 inhibits the TGFβR-TAK1-NFĸB pathway; (B) C20orf27 interacts with PP1c, releasing GADD34 to activate the TGFβR-TAK1-NFĸB pathway, promoting tumor growth in CRC.
